# Inner membrane transport protein YqeG (yqeG, b2845, UniProt P63340)

Organism: Escherichia coli K-12 MG1655
General function: amino acid transmembrane transport

## Gene Ontology
Function: amino acid transmembrane transport; integral component of membrane; plasma membrane